Chorismate biosynthesis in Salmonella newport (strain SL254)

Class: Metabolic intermediate biosynthesis

Sub-pathway: chorismate from D-erythrose 4-phosphate and phosphoenolpyruvate
Step 2 of 7: 3-dehydroquinate synthase, gene aroB (SNSL254_A3758), UniProt B4SVI8, EC 4.2.3.4
  7-phospho-2-dehydro-3-deoxy-D-arabino-heptonate = 3-dehydroquinate + phosphate [RHEA:21968]
  Cofactors: Co(2+), Zn(2+), NAD(+)
  Location: Cytoplasm
  Evidence for the pathway: by sequence model
Step 4 of 7: Quinate/shikimate dehydrogenase, gene ydiB (SNSL254_A1471), UniProt B4T4Q4, EC 1.1.1.282
  L-quinate + NAD(+) = 3-dehydroquinate + NADH + H(+) [RHEA:22364]
  L-quinate + NADP(+) = 3-dehydroquinate + NADPH + H(+) [RHEA:18425]
  shikimate + NADP(+) = 3-dehydroshikimate + NADPH + H(+) [RHEA:17737]
  shikimate + NAD(+) = 3-dehydroshikimate + NADH + H(+) [RHEA:17741]
  Evidence for the pathway: by sequence model
Step 5 of 7: Shikimate kinase 1, gene aroK (SNSL254_A3759), UniProt B4SVI9, EC 2.7.1.71
  shikimate + ATP = 3-phosphoshikimate + ADP + H(+) [RHEA:13121]
  Cofactors: Mg(2+)
  Location: Cytoplasm
  Function: Catalyzes the specific phosphorylation of the 3-hydroxyl group of shikimic acid using ATP as a cosubstrate.
  Evidence for the pathway: by sequence model
Step 5 of 7: Shikimate kinase 2, gene aroL (SNSL254_A0431), UniProt B4SW28, EC 2.7.1.71
  shikimate + ATP = 3-phosphoshikimate + ADP + H(+) [RHEA:13121]
  Cofactors: Mg(2+)
  Location: Cytoplasm
  Function: Catalyzes the specific phosphorylation of the 3-hydroxyl group of shikimic acid using ATP as a cosubstrate.
  Evidence for the pathway: by sequence model
Step 6 of 7: 3-phosphoshikimate 1-carboxyvinyltransferase, gene aroA (SNSL254_A1011), UniProt B4T142, EC 2.5.1.19
  3-phosphoshikimate + phosphoenolpyruvate => 5-O-(1-carboxyvinyl)-3-phosphoshikimate + phosphate [RHEA:21256]
  Location: Cytoplasm
  Function: Catalyzes the transfer of the enolpyruvyl moiety of phosphoenolpyruvate (PEP) to the 5-hydroxyl of shikimate-3-phosphate (S3P) to produce enolpyruvyl shikimate-3-phosphate and inorganic phosphate.
  Evidence for the pathway: by sequence model
Step 7 of 7: Chorismate synthase, gene aroC (SNSL254_A2573), UniProt B4SZQ7, EC 4.2.3.5
  5-O-(1-carboxyvinyl)-3-phosphoshikimate = chorismate + phosphate [RHEA:21020]
  Cofactors: FMNH2
  Function: Catalyzes the anti-1,4-elimination of the C-3 phosphate and the C-6 proR hydrogen from 5-enolpyruvylshikimate-3-phosphate (EPSP) to yield chorismate, which is the branch point compound that serves as the starting substrate for the three terminal pathways of aromatic amino acid biosynthesis. This reaction introduces a second double bond into the aromatic ring system.
  Evidence for the pathway: by sequence model
